Pathway: peptidoglycan recycling
Organism: Thiobacillus denitrificans (strain ATCC 25259 / T1)

Class: Cell wall biogenesis

Member: Anhydro-N-acetylmuramic acid kinase, gene anmK (Tbd_0457), UniProt Q3SLK0, EC 2.7.1.170
  1,6-anhydro-N-acetyl-beta-muramate + ATP + H2O = N-acetyl-D-muramate 6-phosphate + ADP + H(+) [RHEA:24952]
  Function: Catalyzes the specific phosphorylation of 1,6-anhydro-N-acetylmuramic acid (anhMurNAc) with the simultaneous cleavage of the 1,6-anhydro ring, generating MurNAc-6-P. Is required for the utilization of anhMurNAc either imported from the medium or derived from its own cell wall murein, and thus plays a role in cell wall recycling.
  Evidence for the pathway: by sequence model
Member: Beta-hexosaminidase, gene nagZ (Tbd_0727), UniProt Q3SKU2, EC 3.2.1.52
  Hydrolysis of terminal non-reducing N-acetyl-D-hexosamine residues in N-acetyl-beta-D-hexosaminides.
  Location: Cytoplasm
  Function: Plays a role in peptidoglycan recycling by cleaving the terminal beta-1,4-linked N-acetylglucosamine (GlcNAc) from peptide-linked peptidoglycan fragments, giving rise to free GlcNAc, anhydro-N-acetylmuramic acid and anhydro-N-acetylmuramic acid-linked peptides.
  Evidence for the pathway: by sequence model
